A compound

## Properties
* Formula: C7H14N2O4Se
* Exact mass: 270.0119
* Mol weight: 269.17

## Reactions
* this compound + H2O <=> L-Selenocysteine + Ammonia + 2-Oxobutanoate (R04930, EC 4.4.1.1)
* this compound + H2O <=> Selenohomocysteine + Ammonia + Pyruvate (R04941, EC 4.4.1.13)
* L-Serine + Selenohomocysteine <=> this compound + H2O (R04942, EC 4.2.1.22)
* O-Phosphorylhomoserine + L-Selenocysteine <=> this compound + Orthophosphate (R04944, EC 2.5.1.48)
* O-Acetyl-L-homoserine + L-Selenocysteine <=> this compound + Acetate (R04945, EC 2.5.1.48)
* O-Succinyl-L-homoserine + L-Selenocysteine <=> this compound + Succinate (R04946, EC 2.5.1.48)

## Pathways
* Selenocompound metabolism (map00450)
* Metabolic pathways (map01100)

Name of this compound: L-Selenocystathionine
KEGG compound C05699

## Cross-references
* PubChem: 8006
* KNApSAcK: C00001392
* NIKKAJI: J2.765.550E
